Category: Bilateral Deafness
Organism: Homo sapiens
Source: DisGeNet, disease

Members (18):
AK2, BDNF, CACNA1D, CLDN14, ESPN, GJB2, GJB3, JAG1, MITF, OTOF, PAX3, PCDH15, PJVK, POLD1, SERAC1, SLC26A5, SMAD4, TMTC2